# PIAS1
Type: protein
Organism: Homo sapiens
Identifier: O75925
Protein name: E3 SUMO-protein ligase PIAS1

Targets:
1. PIAS1 down-regulates STAT1 by binding. PMID 23663276, PMID 14699505
2. PIAS1 up-regulates the activity of AKT (protein family) by sumoylation at Lys276. PMID 23884910
3. PIAS1 up-regulates the activity of AKT1 by sumoylation at Lys276. PMID 23884910
4. PIAS1 up-regulates DDX5 by sumoylation at Lys53. PMID 17369852
5. PIAS1 up-regulates PRDM1 by sumoylation at Lys816. PMID 22555612
6. PIAS1 up-regulates RPA2 by sumoylation. PMID 20016603
7. PIAS1 up-regulates SMAD4 by sumoylation. PMID 15028714
8. PIAS1 up-regulates TP53BP1 by sumoylation. PMID 20016603
9. PIAS1 down-regulates FHL1 by sumoylation at Lys144, Lys300. PMID 17509614
10. PIAS1 down-regulates the activity of SATB2 by sumoylation at Lys350, Lys233. PMID 14701874